# Macarpine
KEGG compound C06165

Properties:
* Formula: C22H18NO6
* Exact mass: 392.1134
* Mol weight: 392.38

Reactions:
* Dihydromacarpine + Oxygen + H+ <=> Macarpine + Hydrogen peroxide (R04768, EC 1.5.3.12)

Pathways:
* Isoquinoline alkaloid biosynthesis (map00950)
* Biosynthesis of alkaloids derived from shikimate pathway (map01063)
* Metabolic pathways (map01100)
* Biosynthesis of secondary metabolites (map01110)

Classification:
* Phytochemical compounds > Alkaloids > Alkaloids derived from tyrosine > Isoquinoline alkaloids

Cross-references:
* CAS: 23594-80-1
* PubChem: 8420
* ChEBI: 17101
* KNApSAcK: C00001883
* J-GLOBAL: J361.279A
